Protoporphyrin-IX biosynthesis in Corynebacterium glutamicum (strain R)

Class: Porphyrin-containing compound metabolism

Sub-pathway: 5-aminolevulinate from L-glutamyl-tRNA(Glu)
Step 1 of 2: Glutamyl-tRNA reductase, gene hemA (cgR_0488), UniProt A4QB58, EC 1.2.1.70
  (S)-4-amino-5-oxopentanoate + tRNA(Glu) + NADP(+) = L-glutamyl-tRNA(Glu) + NADPH + H(+) [RHEA:12344]
  Function: Catalyzes the NADPH-dependent reduction of glutamyl-tRNA(Glu) to glutamate 1-semialdehyde (GSA).
  Evidence for the pathway: by sequence model
Step 2 of 2: Glutamate-1-semialdehyde 2,1-aminomutase, gene hemL (cgR_0507), UniProt A4QB78, EC 5.4.3.8
  (S)-4-amino-5-oxopentanoate = 5-aminolevulinate [RHEA:14265]
  Cofactors: pyridoxal 5'-phosphate
  Location: Cytoplasm
  Evidence for the pathway: by sequence model

Sub-pathway: coproporphyrinogen-III from 5-aminolevulinate
Step 2 of 4: Porphobilinogen deaminase, gene hemC (cgR_0489), UniProt A4QB59, EC 2.5.1.61
  4 porphobilinogen + H2O = hydroxymethylbilane + 4 NH4(+) [RHEA:13185]
  Cofactors: dipyrromethane
  Evidence for the pathway: by sequence model
Step 4 of 4: Uroporphyrinogen decarboxylase, gene hemE (cgR_0505), UniProt A4QB76, EC 4.1.1.37
  uroporphyrinogen III + 4 H(+) = coproporphyrinogen III + 4 CO2 [RHEA:19865]
  Location: Cytoplasm
  Evidence for the pathway: by sequence model
